L-arginine biosynthesis in Rhodococcus erythropolis (strain PR4 / NBRC 100887)

Class: Amino-acid biosynthesis

Sub-pathway: L-arginine from L-ornithine and carbamoyl phosphate
Step 2 of 3: Argininosuccinate synthase, gene argG (RER_32780), UniProt C1A051, EC 6.3.4.5
  L-citrulline + L-aspartate + ATP = 2-(N(omega)-L-arginino)succinate + AMP + diphosphate + H(+) [RHEA:10932]
  Location: Cytoplasm
  Evidence for the pathway: by sequence model
